A KEGG ortholog group

[Diseases]
- Fischer-Zirnsak progeroid syndrome (H02916)

[Functional classification]
- KEGG Orthology (KO) > Brite Hierarchies > Protein families: genetic information processing > Transcription machinery
- KEGG Orthology (KO) > Brite Hierarchies > Protein families: genetic information processing > Chromosome and associated proteins
- Transcription machinery > Eukaryotic type > RNA polymerase II system > Coactivators > SAGA/TFTC/STAGA complex
- Chromosome and associated proteins > Eukaryotic type > Histone modification proteins > HAT complexes > STAGA complex

Name of this ortholog: STAGA complex 65 subunit gamma
KEGG ortholog K11316
Symbol: SUPT7L

[Genes in model organisms]
- Homo sapiens (human): SUPT7L
- Mus musculus (house mouse): Supt7l
- Drosophila melanogaster (fruit fly): Spt7
- Rattus norvegicus (rat): Supt7l
- Danio rerio (zebrafish): supt7l

[References]
- Liu X et al. STAGA recruits Mediator to the MYC oncoprotein to stimulate transcription and cell proliferation. Mol Cell Biol 28:108-21 (2008) doi:10.1128/MCB.01402-07
